Halogenated Diphenyl Ethers
Homo sapiens, Comparative Toxicogenomics Database, MeSH D055768

Halogenated Diphenyl Ethers results in increased expression of mRNA:
- ADAMTS6, ANGPTL4, COL13A1, CPT1A, DACT1, FAM167A, FZD8, GDNF, GRIA2, HMGA1, HMGA2, HSPH1, NRP1, RND3, SHISA2, SLC19A2, SLC6A6, SMIM29, SPOCD1, SSH1, TMEM138, URB2 (PMID 27219277)
- CASP1, CASP10, CCNC, CCND1, CDKN1A, CYP1A1, CYP2E1, DDIT3, EGR1, HMOX1, IL1B, IL6, MDM2, SERPINE1, SOD2, TNFRSF1A (PMID 26808241)

Halogenated Diphenyl Ethers results in decreased expression of mRNA:
- AS3MT, BDKRB1, INHA, LDHD, LGALS12, LNPK, MAP2K6, MAPK4, NEBL, PRTFDC1, SEMA4G (PMID 27219277)
- RAD50, TP53, UNG (PMID 26808241)

Halogenated Diphenyl Ethers metabolite results in increased expression of mRNA:
- CYP11A1, CYP11B2, CYP19A1, HSD17B1, HSD3B2, STAR (PMID 18248924)
- CYP17A1, CYP21A2, HSD17B4 (PMID 18313098)

Halogenated Diphenyl Ethers metabolite results in decreased expression of mRNA:
- CYP11B2, CYP17A1, STAR (PMID 18313098)

Halogenated Diphenyl Ethers metabolite results in decreased activity of protein:
- CYP19A1 (PMID 18022659)

Halogenated Diphenyl Ethers results in increased secretion of protein:
- IL6 (PMID 27219277)

Halogenated Diphenyl Ethers analog results in decreased activity of protein:
- IYD (PMID 24012475)

Halogenated Diphenyl Ethers metabolite binds to protein:
- TTR (PMID 10869457)

Interactions in context:
- Halogenated Diphenyl Ethers analog binds to and results in decreased activity of AR protein (PMID 16601080)
- Halogenated Diphenyl Ethers inhibits the reaction [Tetrachlorodibenzodioxin results in increased activity of CYP1A1 protein] (PMID 15456928)
- Halogenated Diphenyl Ethers binds to and results in increased activity of ESR1 protein (PMID 11335189)
- Halogenated Diphenyl Ethers binds to and results in increased activity of ESR2 protein (PMID 11335189)
- Halogenated Diphenyl Ethers analog binds to and results in decreased activity of PGR protein (PMID 16601080)
- [Industrial Waste results in increased abundance of Halogenated Diphenyl Ethers] which results in decreased expression of SERPINA7 protein (PMID 31454572)
- Halogenated Diphenyl Ethers analog inhibits the reaction [[Estradiol co-treated with Phosphoadenosine Phosphosulfate] results in increased activity of SULT1A1 protein] (PMID 16601080)
- [Industrial Waste results in increased abundance of Halogenated Diphenyl Ethers] which results in decreased expression of THRA mRNA (PMID 31454572)
- Halogenated Diphenyl Ethers analog inhibits the reaction [Thyroxine binds to TTR protein] (PMID 16601080)

Effects on cell and tissue processes:
- Halogenated Diphenyl Ethers affects aggressive behavior (PMID 31326823)
- Halogenated Diphenyl Ethers affects behavior, in Brain (PMID 27385187)
- Halogenated Diphenyl Ethers affects behavior (PMID 21953308, 31326823)
- Halogenated Diphenyl Ethers results in decreased cell-abiotic substrate adhesion, in Hep G2 Cells (PMID 26808241)
- Halogenated Diphenyl Ethers results in increased cell death, in Ovary, Cell Line, Tumor (PMID 27219277)
- Halogenated Diphenyl Ethers results in increased cell death, in Hep G2 Cells (PMID 26808241)
- Halogenated Diphenyl Ethers results in decreased cell population proliferation, in Hep G2 Cells (PMID 26808241)
- Halogenated Diphenyl Ethers results in increased cellular response to DNA damage stimulus, in Hep G2 Cells (PMID 26808241)
- Halogenated Diphenyl Ethers affects cognition (PMID 21953308)
- Halogenated Diphenyl Ethers results in decreased cognition, in Brain (PMID 20056561, 27385187)
- Halogenated Diphenyl Ethers results in decreased developmental growth, in Body Regions (PMID 27285825)
- Halogenated Diphenyl Ethers affects DNA methylation, in Placenta (PMID 31655276)
- [[Environmental Pollutants results in increased abundance of Halogenated Diphenyl Ethers] which results in increased abundance of 2,2',4,4'-tetrabromodiphenyl ether] which affects DNA methylation involved in embryo development, in Placenta (PMID 32653021)
- Halogenated Diphenyl Ethers results in decreased estradiol secretion, in Ovary, Cell Line, Tumor (PMID 27219277)
- Halogenated Diphenyl Ethers affects hormone metabolic process, in Serum (PMID 23333513)
- Halogenated Diphenyl Ethers results in increased negative regulation of mitotic cell cycle, in Hep G2 Cells (PMID 26808241)
- [Halogenated Diphenyl Ethers results in increased negative regulation of thyroid hormone generation] which results in decreased abundance of Thyroxine, in Fetal Blood (PMID 31326823)
- [Halogenated Diphenyl Ethers results in increased negative regulation of thyroid hormone generation] which results in decreased abundance of Triiodothyronine, in Fetal Blood (PMID 31326823)
- [Halogenated Diphenyl Ethers results in increased abundance of 2,2',4,4',5,5'-hexabrominated diphenyl ether] which results in increased positive regulation of telomere maintenance via telomere lengthening, in Fetal Blood, Telomere (PMID 34193151)
- [Halogenated Diphenyl Ethers results in increased abundance of 2,2',4,4',5-brominated diphenyl ether] which results in increased positive regulation of telomere maintenance via telomere lengthening, in Fetal Blood, Telomere (PMID 34193151)
- [Halogenated Diphenyl Ethers results in increased abundance of 2,2',4,4'-tetrabromodiphenyl ether] which results in increased positive regulation of telomere maintenance via telomere lengthening, in Fetal Blood, Telomere (PMID 34193151)
- [Halogenated Diphenyl Ethers results in increased abundance of pentabrominated diphenyl ether 100] which results in increased positive regulation of telomere maintenance via telomere lengthening, in Fetal Blood, Telomere (PMID 34193151)
- Halogenated Diphenyl Ethers results in decreased progesterone secretion, in Ovary, Cell Line, Tumor (PMID 27219277)
- Halogenated Diphenyl Ethers results in increased reactive oxygen species biosynthetic process, in Hep G2 Cells (PMID 26808241)
- Halogenated Diphenyl Ethers affects regulation of mitochondrial membrane potential, in Hep G2 Cells (PMID 26808241)
- Halogenated Diphenyl Ethers affects sleep (PMID 31326823)
- Halogenated Diphenyl Ethers results in decreased social behavior (PMID 28274271)
- Halogenated Diphenyl Ethers results in increased superoxide anion generation, in Ovary, Cell Line, Tumor (PMID 27219277)
- [Halogenated Diphenyl Ethers results in increased abundance of 2,2',3,4,4',5',6-heptabromodiphenyl ether] which results in decreased thyroid hormone generation, in Fetal Blood (PMID 21106438)
- [Halogenated Diphenyl Ethers results in increased abundance of hexabrominated diphenyl ether 153] which results in decreased thyroid hormone generation, in Fetal Blood (PMID 21106438)
- [Halogenated Diphenyl Ethers results in increased abundance of hexabromodiphenyl ether 154] which results in decreased thyroid hormone generation, in Fetal Blood (PMID 21106438)
- Halogenated Diphenyl Ethers affects thyroid hormone metabolic process, in Serum (PMID 25483837)
- [Halogenated Diphenyl Ethers affects thyroid hormone metabolic process] which affects the abundance of Thyroxine, in Fetal Blood (PMID 18941581)
- [Halogenated Diphenyl Ethers affects thyroid hormone metabolic process] which affects the abundance of Thyroxine, in Serum (PMID 19079713)
- [Halogenated Diphenyl Ethers affects thyroid hormone metabolic process] which affects the abundance of Triiodothyronine, in Serum (PMID 19079713)
- Halogenated Diphenyl Ethers results in decreased thyroid hormone metabolic process, in Serum (PMID 26372669)
